TMTC3: innate immunity interactions
Curated in InnateDB. Organism: Homo sapiens.

- ZACN interacts with TMTC3 (physical association). anti bait coimmunoprecipitation, epithelial cell, embryonic kidney cell line, PMID 26186194